Organism: Homo sapiens
Source: DisGeNet, disease

Members (4):
1. FGFR3, HRAS, KRAS, NRAS

Category: Nevus sebaceous